EC 1.4.3.7: D-glutamate oxidase (BRENDA)
Reaction: D-glutamate + H2O + O2 = 2-oxoglutarate + NH3 + H2O2
Class: Oxidoreductases > Acting on the CH-NH2 group of donors > With oxygen as acceptor
Synonyms: D-glutamic acid oxidase, D-glutamic oxidase

Protein:
- [Candida] boidinii, Octopus vulgaris [Fukunaga 1998, Rocca 1958]
- crayfish; Faxonius limosus [Urich 1968]

Natural substrates and products:
- D-aspartate + H2O + O2 -> oxaloacetate + NH3 + H2O2 (20% higher activity with pure oxygen than in air); Faxonius limosus [Urich 1968]
- D-aspartate + H2O + O2 -> oxaloacetate + NH3 + H2O2 (70% higher activity with pure oxygen than in air); Octopus vulgaris [Rocca 1958]
- D-aspartate + H2O + O2 -> oxaloacetate + NH3 + H2O2 (poorer substrate than D-glutamate); [Candida] boidinii, Octopus vulgaris [Fukunaga 1998, Rocca 1958]
- D-glutamate + H2O + O2 -> 2-oxoglutarate + NH3 + H2O2 (better substrate than D-aspartate); [Candida] boidinii, Octopus vulgaris [Fukunaga 1998, Rocca 1958]
- D-glutamate + H2O + O2 -> 2-oxoglutarate + NH3 + H2O2 (highly specific, 70% higher activity with pure oxygen than in air); Octopus vulgaris [Rocca 1958]
- D-glutamate + H2O + O2 -> 2-oxoglutarate + NH3 + H2O2 (highly specific, no deamination of other D-amino acids found, 30% higher activity with pure oxygen than in air); Faxonius limosus [Urich 1968]

Substrates and products:
- N-methyl-D-aspartate + H2O + O2 -> oxaloacetate + methylamine + H2O2 (much poorer substrate than D-glutamate or D-aspartate); [Candida] boidinii [Fukunaga 1998]

Cofactors:
- FAD (cannot be replaced by FMN); [Candida] boidinii, Octopus vulgaris [Fukunaga 1998, Rocca 1958]

Activators (+):
- ethanol (2fold activation in the presence of ethanol); Octopus vulgaris [Rocca 1958]

Inhibitors (-):
- D-malate (competitive inhibitor); [Candida] boidinii [Fukunaga 1998]
- Glutarate (competitive inhibitor); [Candida] boidinii [Fukunaga 1998]
- iodoacetamide (64% inhibition at 1 mM); Faxonius limosus [Urich 1968]
- iodoacetate (68% inhibition at 0.1 mM); Octopus vulgaris [Rocca 1958]
- L-aspartate (slight inhibition at 100 mM); Faxonius limosus [Urich 1968]
- L-glutamate (slight inhibition at 100 mM); Faxonius limosus [Urich 1968]
- m-tartrate (competitive inhibitor); [Candida] boidinii [Fukunaga 1998]
- o-Iodosobenzoate (32% inhibition at 0.1 mM); Octopus vulgaris [Rocca 1958]
- p-chloromercuribenzoate (74% inhibition at 0.01 mM); Octopus vulgaris [Rocca 1958]
- p-chloromercuribenzoate (95% inhibition at 0.1 mM); Faxonius limosus [Urich 1968]
- succinate (slight inhibition at 1 mM); Faxonius limosus [Urich 1968]
- urethane (31% inhibition at 10 mM); Octopus vulgaris [Rocca 1958]
- Veronal (60% inhibition at 8 mM); Octopus vulgaris [Rocca 1958]
- Veronal (strong inhibition); Faxonius limosus [Urich 1968]

KM:
- 15.2 mM for D-glutamate; Faxonius limosus [Urich 1968]
- 4.5 mM for D-Aspartate; Octopus vulgaris [Rocca 1958]
- 5.4 mM for D-Aspartate; Faxonius limosus [Urich 1968]
- 8 mM for D-glutamate; Octopus vulgaris [Rocca 1958]

Specific activity:
- 0.23 µmol/min/mg; Faxonius limosus [Urich 1968]

Source tissue:
- antennal gland; Faxonius limosus [Urich 1968]
- cell culture; [Candida] boidinii [Fukunaga 1998]
- hepatopancreas; Octopus vulgaris [Rocca 1958]

Subunits:
- monomer (1 * 45000, SDS-PAGE); [Candida] boidinii [Fukunaga 1998]

Molecular weight:
- 43000 Da (gel filtration); [Candida] boidinii [Fukunaga 1998]
- 45000 Da (1 * 45000, SDS-PAGE); [Candida] boidinii [Fukunaga 1998]

pH optimum:
- 7; [Candida] boidinii [Fukunaga 1998]
- 8.1-8.3; Octopus vulgaris [Rocca 1958]
- 9 (with D-glutamate); Faxonius limosus [Urich 1968]

Temperature optimum:
- 37 °C; [Candida] boidinii [Fukunaga 1998]

Thermal stability:
- 21 °C (stable for more than 5 h); Faxonius limosus [Urich 1968]

Stability:
- very stable; Faxonius limosus [Urich 1968]

Storage:
- -30°C, no loss of activity for several months; Faxonius limosus [Urich 1968]

Purification:
- partial; Faxonius limosus [Urich 1968]
- to homogeneity; [Candida] boidinii [Fukunaga 1998]
- to homogeneity, precipitation techniques, calcium phosphate gel treatment; Octopus vulgaris [Rocca 1958]

References:
[Fukunaga 1998] Fukunaga, S.; Yno, S.; Takahashi, M.; Taguchi, S.; Kera, Y.; Odani, S.; Yamada, R.H. Purification and properties of D-glutamate oxidase from Candida boidinii 2201 (1998), J. Ferment. Bioeng., 85, 579-583.
[Urich 1968] Urich, K. D-Glutamtoxydase aus der Antennendruse des Flusskrebses Orconectes limosus: Reinigung und Charakterisierung (1968), Z. Naturforsch. B, 23, 1508-1511.
[Rocca 1958] Rocca, E.; Ghiretti, F.; Arch. Biochem. Biophys. 77, 336-349 (1958) Purification and properties of D-glutamic acid oxidase from Octopus vulgaris Lam.